MNXR136178: Cardiolipin Synthase (E.coli)

Reaction: glycerol + Cardiolipin (Ecoli) = 2 Phosphatidylglycerol (Ecoli)
Not balanced or not checked.

The same reaction in each source database:
- ModelSEED rxn10096 (Cardiolipin Synthase (E.coli); CLPNS_EC): 2 Phospatidylglycerol (Ecoli) = Glycerol + Cardiolipin (Ecoli)
